# OGDH deficiency
KEGG variant 4967v1, Homo sapiens
Type: Loss of function
Gene: OGDH  oxoglutarate dehydrogenase

Variations:
  mutations; OmimVar: 613022

Networks:
  Citrate cycle and pyruvate metabolism (nt06031)

Diseases:
  Alpha-ketoglutarate dehydrogenase complex deficiency (H02006)

References:
  Yap ZY et al. A biallelic pathogenic variant in the OGDH gene results in a neurological disorder with features of a mitochondrial disease. J Inherit Metab Dis 44:388-400 (2021) PMID:32383294
